2,10,11-trihydroxy-N-n-propylnoraporphine
organism not stated, Comparative Toxicogenomics Database, MeSH C031796

Interactions in context:
- 2,10,11-trihydroxy-N-n-propylnoraporphine binds to and results in increased activity of DRD2 protein (PMID 16325000)
